# C1c-C1d:*-O1a:C1b+C1b+C8y-C1b+C1b+C8y
KEGG reaction class RC02238 (atom-type changes at the reaction centre, the different atoms and the matched atoms)

## Substrate-product pairs
  Felbamate / 2-Hydroxyfelbamate

## Reactions
  Felbamate + NADPH + H+ + Oxygen <=> 2-Hydroxyfelbamate + NADP+ + H2O (R08304)

## Pathways
  Drug metabolism - cytochrome P450 (rn00982)

## Orthologs
  cytochrome P450 family 2 subfamily E1 [EC:1.14.14.-] (K07415)
  cytochrome P450 family 3 subfamily A4 [EC:1.14.13.32 1.14.14.55 1.14.14.56 1.14.14.57 1.14.14.73 1.14.14.-] (K17689)
